azepexole
Canis lupus familiaris, Comparative Toxicogenomics Database, MeSH C015603

Effects on cell and tissue processes:
- azepexole results in increased vasoconstriction, in Coronary Vessels (PMID 2450258)
- azepexole results in increased vasoconstriction, in Saphenous Vein (PMID 2884899)
- Halothane inhibits the reaction [azepexole results in increased vasoconstriction], in Saphenous Vein (PMID 2884899)
- Yohimbine inhibits the reaction [azepexole results in increased vasoconstriction], in Coronary Vessels (PMID 2450258)
